Curated chemical-gene interactions, Comparative Toxicogenomics Database
Organism: Mus musculus

Interactions in context:
- the compound inhibits the reaction [imeglimin results in increased expression of BMAL1 mRNA] (PMID 37973219)
- [the compound results in decreased activity of NAMPT protein] which results in decreased abundance of NAD (PMID 23834033)
- the compound inhibits the reaction [imeglimin results in increased expression of PER1 mRNA] (PMID 37973219)

Compound: N-(4-(1-benzoylpiperidin-4-yl)butyl)-3-(pyridin-3-yl)acrylamide (MeSH C480543)
